Organism: Pseudomonas aeruginosa PAO1
Location: Cytoplasmic
General function: positive regulation of catabolic process, regulation of transcription, DNA-templated
Specific function: sequence-specific DNA binding transcription factor activity

## Gene Ontology
Function: sequence-specific DNA binding transcription factor activity
Process: positive regulation of catabolic process; regulation of transcription, DNA-templated

Protein: BauR (bauR, PA0133)